Reaction: D-Mannose 6-phosphate <-> D-Mannose 1-phosphate (SABIO-RK)

Oryctolagus cuniculus: phosphomannomutase (EC 5.4.2.8).
  - D-Mannose 6-phosphate => D-Mannose 1-phosphate; pH 7, 25 °C; concentration(D-Glucose 1,6-bisphosphate) 1e-06 M, concentration(D-Mannose 6-phosphate) 0.0004 M, Km(D-Mannose 6-phosphate) 7.4e-05 M, Km(D-Mannose 1-phosphate) 1.6e-05 M, Km(D-Glucose 1,6-bisphosphate) 3e-07 M
  - D-Mannose 6-phosphate => D-Mannose 1-phosphate; rate law Competitive inhibition; pH 7, 37 °C; Km(D-Mannose 6-phosphate) 0.0001 M, concentration(D-Glucose 6-phosphate) 0 to 0.006 M, Ki(D-Glucose 6-phosphate) 0.00065 M, concentration(D-Mannose 6-phosphate) 0.0001 to 0.0016 M, concentration(D-Glucose 1,6-bisphosphate) 1e-06 M
Pseudomonas aeruginosa: phosphomannomutase (EC 5.4.2.8).
  - D-Mannose 1-phosphate => D-Mannose 6-phosphate; rate law Michaelis-Menten; recombinant; pH 7.3; Km(D-Mannose 1-phosphate) 1.7e-05 M, kcat/Km(D-Mannose 1-phosphate) 1.317e+06 M^-1 s^-1, concentration(Mg2+) 0.005 M, Vmax 0.00045 mol s^-1 g^-1, concentration(D-Mannose 1-phosphate) 5e-06 to 7.5e-05 M, kcat 22.5 s^-1, Keq 5
  - D-Mannose 1-phosphate => D-Mannose 6-phosphate; rate law Michaelis-Menten; recombinant; pH 7.3; Km(Mg2+) 0.0004 M, concentration(Mg2+) 0.0002 to 0.002 M, kcat 22.5 s^-1, concentration(D-Mannose 1-phosphate) 0.001 M
  - D-Mannose 1-phosphate => D-Mannose 6-phosphate; rate law Competitive inhibition; recombinant; pH 7.3; Km(Mg2+) 0.0004 M, concentration(Mg2+) 0.0002 to 0.002 M, kcat 22.5 s^-1, concentration(D-Mannose 1-phosphate) 0.001 M, Ki(Ca2+) 1e-05 M
Zea mays: phosphoglucomutase (EC 5.4.2.2). Source: Purification, separation and characterization of phosphoglucomutase and phosphomannomutase from maize leaves (PMID 9818085).
  - D-Mannose 1-phosphate => D-Mannose 6-phosphate; tissue leaf; activated by Glucose 1,6-bisphosphate, Mg2+; rate law Substrate inhibition; pH 7.6, 25 °C; concentration(Glucose 1,6-bisphosphate) 3e-05 M, Ki(D-Mannose 1-phosphate) 0.00135 M, Km(D-Mannose 1-phosphate) 0.00061 M, concentration(Mg2+) 0.001 M, concentration(D-Mannose 1-phosphate) 0 to 0.0013 M
Zea mays: phosphomannomutase (EC 5.4.2.8). Source: Purification, separation and characterization of phosphoglucomutase and phosphomannomutase from maize leaves (PMID 9818085).
  - D-Mannose 1-phosphate => D-Mannose 6-phosphate; tissue leaf; activated by Mg2+, Glucose 1,6-bisphosphate; pH 7.6, 25 °C; concentration(Mg2+) 0.001 M, concentration(Glucose 1,6-bisphosphate) 3e-05 M, Km(D-Mannose 1-phosphate) 0.00137 M, concentration(D-Mannose 1-phosphate) 0 to 0.0013 M